Reaction: PMF (MNXM01) [side 1] + CoA (MNXM727276) [side 1] = PMF (MNXM01) [side 2] + CoA (MNXM727276) [side 2]
Mass and charge balanced. Transport between compartments.
Compounds:
- PMF (MNXM01; mnx:PMF), H, charge 1, SMILES [H+]
- CoA (MNXM727276; chebi:57287), C21H32N7O16P3S, charge -4, SMILES CC(C)(COP(=O)([O-])OP(=O)([O-])OC[C@H]1O[C@@H](N2C=NC3=C2N=CN=C3N)[C@H](O)[C@@H]1OP(=O)([O-])[O-])[C@@H](O)C(=O)NCCC(=O)NCCS

The same reaction in each source database:
- BiGG: Coenzyme A [peroxisome] + H+ [peroxisome] = Coenzyme A [cytosol] + H+ [cytosol]
- ModelSEED: CoA [inside] + H+ [inside] = CoA [outside] + H+ [outside]

Names: CoA transport, glyxosyome; CoA transport; R_COA(h)tg; R_COA_LPAREN_h_RPAREN_tx

Source identifiers: BiGG COA_h_tx, ModelSEED rxn34203, ModelSEED rxn34457
MetaNetX MNXR96814
